# Lobeline sulfate
KEGG drug D08138
Also called: Smokeless (TN)

Properties
  Formula: (C22H27NO2)2. H2SO4
  Exact mass: 772.3757
  Mol weight: 772.99

Efficacy
  Respiratory stimulant

Pathways of the targets
  Neuroactive ligand-receptor interaction (hsa04080)
  Cholinergic synapse (hsa04725)

Class
  Neuropsychiatric agent
  DG01571  Nicotinic cholinergic receptor partial agonist

Classification
  Drug groups > Neuropsychiatric agent > DG01571  Nicotinic cholinergic receptor partial agonist > DG01287  Lobeline
  Target-based classification of drugs > Ion channels > Ligand-gated ion channels > Acetylcholine (nicotinic) > CHRN

Comment
  Analeptic, Nicotine withdrawal agent
  Chemical structure group: DG01287

Cross-references
  CAS: 134-64-5
  PubChem: 96024828
  LigandBox: D08138
